microRNA: hsa-miR-617
Species: Homo sapiens
Database: miRTarBase
Content: experimentally tested microRNA to target interactions; genes are those of the organism named

Tested and not found to be a functional target (1):
- NTRK3 (neurotrophic receptor tyrosine kinase 3): Luciferase reporter assay; PMID 19370765

Weak evidence from HITS-CLIP, PMID 19536157 (13):
IFRD1 COLEC10 MYH15 IMPG1 PABPC1 GRIK3 ZNF321P PDIK1L KCNJ10 NECAB1 NFAM1 HECW2 CBX5

Weak evidence from HITS-CLIP, PMID 23313552 (6):
- CEMIP2 (cell migration inducing hyaluronidase 2)
- UBL3 (ubiquitin like 3)
- MRPL37 (mitochondrial ribosomal protein L37)
- ATP11A (ATPase phospholipid transporting 11A)
- GID4 (GID complex subunit 4 homolog)
- MAST3 (microtubule associated serine/threonine kinase 3)

Weak evidence from HITS-CLIP, PMID 23824327 (14):
BRS3, DNAJC21, EHD4, FAM221B, KLF7, LIMCH1, LPP, PKHD1, PLXDC2, SAMD4A, SYNGR1, TMEM132B, TMEM78, ZCCHC2

Weak evidence from HITS-CLIP, PMID 28735896 (1):
ARHGAP19-SLIT1

Weak evidence from PAR-CLIP, PMID 20371350 (4):
- NKIRAS1 (NFKB inhibitor interacting Ras like 1)
- PRMT6 (protein arginine methyltransferase 6)
- TRIM10 (tripartite motif containing 10)
- YTHDF1 (YTH N6-methyladenosine RNA binding protein F1)

Weak evidence from PAR-CLIP, PMID 21572407 (2):
MBD4, TMEM101

Weak evidence from PAR-CLIP, PMID 22100165 (3):
- THYN1 (thymocyte nuclear protein 1)
- NUDT3 (nudix hydrolase 3)
- CLPX (caseinolytic mitochondrial matrix peptidase chaperone subunit X)

Weak evidence from PAR-CLIP, PMID 22291592 (1):
GCM2

Weak evidence from PAR-CLIP, PMID 23446348 (4):
- EIF1AX (eukaryotic translation initiation factor 1A X-linked)
- EXTL3 (exostosin like glycosyltransferase 3)
- INSYN1 (inhibitory synaptic factor 1)
- MFSD6 (major facilitator superfamily domain containing 6)

Weak evidence from PAR-CLIP, PMID 23592263 (2):
CCPG1, URM1

Weak evidence from PAR-CLIP, PMID 24398324 (1):
LITAF

Weak evidence from PAR-CLIP, PMID 26701625 (2):
- FIBCD1 (fibrinogen C domain containing 1)
- PBX1 (PBX homeobox 1)
